Other metabolic function in an organism that the file does not name
Subsystem of OptFlux repository model iMZ1055, a genome-scale metabolic model of an organism that the file does not name. It holds 56 reactions and 39 genes.

1. Isochorismate pyruvate-hydrolase (RxnBME1057), EC 3.3.2.1
   H2O + Isochorismate → Pyruvate + (2S,3S)-2,3-Dihydro-2,3-dihydroxybenzoate  (cytoplasm)
   Genes: BMWSH_1576 or BMWSH_2666

2. 1-deoxy-D-xylulose-5-phosphate synthase (RxnBME1077), EC 2.2.1.7
   Pyruvate + H+ + D-Glyceraldehyde 3-phosphate → CO2 + 1-Deoxy-D-xylulose 5-phosphate  (cytoplasm)
   Genes: BMWSH_0780

3. 1-deoxy-D-xylulose-5-phosphate reductoisomerase (RxnBME1078), EC 1.1.1.267
   H+ + NADPH + 1-Deoxy-D-xylulose 5-phosphate ⇌ NADP+ + 2-C-Methyl-D-erythritol 4-phosphate  (cytoplasm)
   Genes: BMWSH_1068

4. 2-C-methyl-D-erythritol 4-phosphate cytidylyltransferase (RxnBME1079), EC 2.7.7.60
   H+ + CTP + 2-C-Methyl-D-erythritol 4-phosphate → Diphosphate + 4-(Cytidine 5'-diphospho)-2-C-methyl-D-erythritol  (cytoplasm)
   Genes: BMWSH_5123

5. 4-diphosphocytidyl-2-C-methyl-D-erythritol kinase (RxnBME1080), EC 2.7.1.148
   ATP + 4-(Cytidine 5'-diphospho)-2-C-methyl-D-erythritol → H+ + ADP + 4-CDP-2-C-methyl-D-erythritol 2-phosphate  (cytoplasm)
   Genes: BMWSH_5165

6. 2-C-methyl-D-erythritol 2,4-cyclodiphosphate synthase (RxnBME1081), EC 4.6.1.12
   4-CDP-2-C-methyl-D-erythritol 2-phosphate → CMP + 2-C-Methyl-D-erythritol 2,4-cyclodiphosphate  (cytoplasm)
   Genes: BMWSH_5122

7. (E)-4-hydroxy-3-methylbut-2-enyl-diphosphate synthase (RxnBME1082), EC 1.17.7.1
   NADH + 2-C-Methyl-D-erythritol 2,4-cyclodiphosphate → NAD+ + H2O + 1-Hydroxy-2-methyl-2-butenyl 4-diphosphate  (cytoplasm)
   Genes: BMWSH_0714

8. 4-hydroxy-3-methylbut-2-enyl diphosphate reductase (RxnBME1083), EC 1.17.1.2
   NADH + H+ + 1-Hydroxy-2-methyl-2-butenyl 4-diphosphate → NAD+ + H2O + Isopentenyl diphosphate  (cytoplasm)
   Genes: BMWSH_0704

9. isopentenyl-diphosphate delta-isomerase (RxnBME1085), EC 5.3.3.2
   Isopentenyl diphosphate ⇌ Dimethylallyl diphosphate  (cytoplasm)
   Genes: BMWSH_0889

10. geranylgeranyl diphosphate synthase, type II (RxnBME1086), EC 2.5.1.1
   Isopentenyl diphosphate + Dimethylallyl diphosphate → Diphosphate + Geranyl diphosphate  (cytoplasm)
   Genes: BMWSH_0779

11. geranylgeranyl diphosphate synthase, type II (RxnBME1087), EC 2.5.1.10
   Isopentenyl diphosphate + Geranyl diphosphate → Diphosphate + trans,trans-Farnesyl diphosphate  (cytoplasm)
   Genes: BMWSH_0779

12. geranylgeranyl diphosphate synthase, type II (RxnBME1088), EC 2.5.1.29
   trans,trans-Farnesyl diphosphate + Isopentenyl diphosphate → Diphosphate + Geranylgeranyl diphosphate  (cytoplasm)
   Genes: BMWSH_0779

13. geranylgeranyl reductase (RxnBME1090), EC 1.3.1.83
   3 H+ + 3 NADPH + Geranylgeranyl diphosphate → 3 NADP+ + Phytyl diphosphate  (cytoplasm)

14. undecaprenyl diphosphate synthase (RxnBME1089), EC 2.5.1.31
   trans,trans-Farnesyl diphosphate + 8 Isopentenyl diphosphate ⇌ 8 Diphosphate + di-trans,poly-cis-Undecaprenyl diphosphate  (cytoplasm)
   Genes: BMWSH_1066

15. (2E,6E)-farnesyl-diphosphate:isopentenyl-diphosphate farnesyltranstransferase (adding 5 isopentenyl units) (RxnBME1091), EC 2.5.1.90
   trans,trans-Farnesyl diphosphate + 5 Isopentenyl diphosphate → 5 Diphosphate + all-trans-Octaprenyl diphosphate  (cytoplasm)

16. heptaprenyl diphosphate synthase (RxnBME1092), EC 2.5.1.30
   trans,trans-Farnesyl diphosphate + 4 Isopentenyl diphosphate → 4 Diphosphate + all-trans-Heptaprenyl diphosphate  (cytoplasm)
   Genes: BMWSH_0902 or BMWSH_0904

17. Farnesyl-diphosphate:farnesyl-diphosphate farnesyltransferase (RxnBME1093), EC 2.5.1.21
   2 trans,trans-Farnesyl diphosphate → Diphosphate + Presqualene diphosphate  (cytoplasm)
   Genes: BMWSH_1351

18. Presqualene diphosphate:farnesyl-diphosphate farnesyltransferase (RxnBME1094), EC 2.5.1.21
   H+ + NADPH + Presqualene diphosphate → Diphosphate + NADP+ + Squalene  (cytoplasm)
   Genes: BMWSH_1351

19. squalene-hopene cyclase (RxnBME1095), EC 5.4.99.17
   Squalene → Diploptene  (cytoplasm)
   Genes: BMWSH_3068

20. squalene-hopene cyclase (RxnBME1096), EC 4.2.1.129
   H2O + Squalene → Diplopterol  (cytoplasm)
   Genes: BMWSH_3068

21. 4-hydroxy-3-methylbut-2-enyl diphosphate reductase (RxnBME1084), EC 1.17.1.2
   NADH + H+ + 1-Hydroxy-2-methyl-2-butenyl 4-diphosphate → NAD+ + H2O + Dimethylallyl diphosphate  (cytoplasm)
   Genes: BMWSH_0704

22. Maltose O-acetyltransferase (RxnBME1058), EC 2.3.1.79
   Acetyl-CoA + Maltose → CoA + Acetyl-maltose  (cytoplasm)
   Genes: BMWSH_1472

23. Penicillin hydrolase (RxnBME1059), EC 3.5.2.6
   H2O + Penicillin ⇌ H+ + Penicilloic acid  (cytoplasm)
   Genes: BMWSH_1830

24. catalase (RxnBME1060), EC 1.11.1.6
   2 H2O2 → 2 H2O + O2  (cytoplasm)
   Genes: BMWSH_0039 or BMWSH_1286 or BMWSH_2169

25. diphosphopyridine nucleotide oxidase (RxnBME1061), EC 1.11.1.1
   NADH + H+ + H2O2 → NAD+ + 2 H2O  (cytoplasm)

26. superoxide dismutase (RxnBME1062), EC 1.15.1.1
   2 H+ + 2 superoxide → O2 + H2O2  (cytoplasm)
   Genes: BMWSH_0324 or BMWSH_0720 or BMWSH_2487 or BMWSH_3114

27. alanine dehydrogenase (ald) (RxnBME1063), EC 1.4.1.1
   NAD+ + H2O + Glycine → Ammonia + NADH + H+ + Glyoxylate  (cytoplasm)
   Genes: BMWSH_0066 or BMWSH_0462 or BMWSH_1486

28. ATP maintenance (RxnBME1064)
   H2O + ATP → H+ + ADP + Orthophosphate  (cytoplasm)

29. CoA:NAD+ oxidoreductase (RxnBME1065), EC 1.8.1.14
   NAD+ + 2 CoA → NADH + H+ + CoA-disulfide  (cytoplasm)

30. CoA:NADP+ oxidoreductase (RxnBME1066), EC 1.8.1.14
   NADP+ + 2 CoA → H+ + NADPH + CoA-disulfide  (cytoplasm)

31. R05811 (RxnBME1067), EC 2.1.1.-
   H2O + S-Adenosyl-L-methionine + Cobalt-precorrin 5 ⇌ 2 H+ + S-Adenosyl-L-homocysteine + Acetaldehyde + Cobalt-precorrin 6  (cytoplasm)

32. spontaneous (RxnBME1068)
   H2O + 5-Hydroxyisourate → H+ + CO2 + (R)(-)-Allantoin  (cytoplasm)

33. L-Citrulline N5-carbamoyldihydrolase (RxnBME1069), EC 3.5.1.20
   H2O + 2 H+ + L-Citrulline → Ammonia + CO2 + L-Ornithine  (cytoplasm)

34. 6-acetylglucose deacetylase (RxnBME1070), EC 3.1.1.33
   H2O + 6-O-acetyl-beta-D-glucose ⇌ H+ + Acetate + D-Glucose  (cytoplasm)

35. FMNH2-dependent monooxygenase (butanesulfonate) (RxnBME1071), EC 1.14.14.5
   H+ + O2 + FMNH2 + butanesulfonate → H2O + Sulfite + Butanal + FMN  (cytoplasm)
   Genes: BMWSH_0539 or BMWSH_1672 or BMWSH_2292 or BMWSH_2293 or BMWSH_4369

36. FMNH2-dependent monooxygenase (RxnBME1072), EC 1.14.14.5
   O2 + FMNH2 + 2-Hydroxyethanesulfonate → H2O + Sulfite + Glycolaldehyde + FMN  (cytoplasm)
   Genes: BMWSH_0539 or BMWSH_1672 or BMWSH_2292 or BMWSH_2293 or BMWSH_4369

37. FMNH2-dependent monooxygenase (ethanesulfonate) (RxnBME1073), EC 1.14.14.5
   H+ + O2 + FMNH2 + ethanesulfonate → H2O + Sulfite + Acetaldehyde + FMN  (cytoplasm)
   Genes: BMWSH_0539 or BMWSH_1672 or BMWSH_2292 or BMWSH_2293 or BMWSH_4369

38. FMN-dependent monooxygenase (hexanesulfonate) (RxnBME1074), EC 1.14.14.5
   O2 + FMNH2 + hexanesulfonate → H2O + Sulfite + FMN + hexanal  (cytoplasm)
   Genes: BMWSH_0539 or BMWSH_1672 or BMWSH_2292 or BMWSH_2293 or BMWSH_4369

39. FMNH2-dependent monooxygenase (methanesulfonate) (RxnBME1075), EC 1.14.14.5
   O2 + FMNH2 + Methanesulfonic acid → H2O + Sulfite + Formaldehyde + FMN  (cytoplasm)
   Genes: BMWSH_0539 or BMWSH_1672 or BMWSH_2292 or BMWSH_2293 or BMWSH_4369

40. FMNH2-dependent monooxygenase (sulfoacetate) (RxnBME1076), EC 1.14.14.5
   O2 + FMNH2 + Sulfoacetate → H2O + Sulfite + Glyoxylate + FMN  (cytoplasm)
   Genes: BMWSH_0539 or BMWSH_1672 or BMWSH_2292 or BMWSH_2293 or BMWSH_4369

41. acetyl-CoA acyltransferase (fadA) (RxnBME1097), EC 2.3.1.16
   Acetyl-CoA + Succinyl-CoA ⇌ CoA + 3-oxoadipyl-CoA  (cytoplasm)
   Genes: BMWSH_0268

42. R07700 (RxnBME1098)
   3 H+ + O2 + Aniline → Ammonia + Catechol  (cytoplasm)
   Genes: BMWSH_1341 or BMWSH_3183 or BMWSH_3391

43. catechol 1,2-dioxygenase (RxnBME1101), EC 1.13.11.1
   O2 + Catechol → 2 H+ + cis,cis-Muconate  (cytoplasm)

44. 2,5-Dihydro-5-oxofuran-2-acetate lyase (decyclizing) (RxnBME1102), EC 5.5.1.1
   5-oxo-2,5-dihydro-2-furylacetate ⇌ H+ + cis,cis-Muconate  (cytoplasm)
   Genes: BMWSH_4776

45. Anthranilate,NADH:oxygen oxidoreductase (1,2-hydroxylating, deaminating, decarboxylating) (RxnBME1099), EC 1.14.12.1
   NADH + 3 H+ + O2 + Anthranilate → NAD+ + Ammonia + CO2 + Catechol  (cytoplasm)

46. Anthranilate,NADPH:oxygen oxidoreductase (1,2-hydroxylating, deaminating, decarboxylating) (RxnBME1100), EC 1.14.12.1
   3 H+ + O2 + NADPH + Anthranilate → Ammonia + CO2 + NADP+ + Catechol  (cytoplasm)

47. muconolactone isomerase (RxnBME1103), EC 5.3.3.4
   5-oxo-2,5-dihydro-2-furylacetate ⇌ 5-oxo-4,5-dihydro-2-furylacetate  (cytoplasm)

48. 3-oxoadipate enol-lactonase (RxnBME1104), EC 3.1.1.24
   H2O + 5-oxo-4,5-dihydro-2-furylacetate → H+ + 3-oxoadipate  (cytoplasm)
   Genes: peg.1845

49. 3-oxoadipate CoA-transferase (RxnBME1105), EC 2.8.3.6
   Succinyl-CoA + 3-oxoadipate → Succinate + 3-oxoadipyl-CoA  (cytoplasm)

50. 3-hydroxybenzoate 6-monooxygenase (RxnBME1106), EC 1.14.13.24
   NADH + H+ + O2 + 3-hydroxybenzoate → NAD+ + H2O + 2,5-dihydroxybenzoate  (cytoplasm)

51. gentisate 1,2-dioxygenase (RxnBME1107), EC 1.13.11.4
   O2 + 2,5-dihydroxybenzoate → H+ + maleylpyruvate  (cytoplasm)

52. isomerase for maleypyruvate (RxnBME1108), EC 5.2.1.4
   maleylpyruvate → 3-fumarylpyruvate  (cytoplasm)

53. fumarylpyruvate hydrolase (RxnBME1109), EC 3.7.1.-
   H2O + 3-fumarylpyruvate → Pyruvate + H+ + Fumarate  (cytoplasm)

54. biomass (RxnBME1112)
   0.259158 L-Alanine + 0.01567 NAD+ + 56.82 H2O + 0.14372 L-Aspartate + 56.8905 ATP + 0.25287 L-Glutamine + 0.00452 AMP + 0.14372 L-Asparagine + 0.25287 L-Glutamate + 0.00091 NADP+ + 0.0002 NADPH + 0.18095 L-Threonine + 0.20994 L-Serine + 0.39629 Glycine + 0.05504 L-Cysteine + 0.11005 L-Methionine + 0.26204 L-Isoleucine + 0.29797 L-Valine + 0.33635 L-Leucine + 0.31373 L-Lysine + 0.18744 L-Arginine + 0.15603 L-Proline + 0.07935 L-Histidine + 0.05277 L-Tryptophan + 0.17083 L-Phenylalanine + 0.10761 L-Tyrosine + 0.05183 UTP + 0.07836 GTP + 0.00023 Menaquinol 8 + 0.12347 Peptidoglycan subunit + 0.0493 CTP + 0.00099 CMP + 0.00439 glycerol teichoic acid (n=45), unlinked, unsubstituted + 0.00284 glycerol teichoic acid (n=45), unlinked, D-ala substituted + 0.0022 glycerol teichoic acid (n=45), unlinked, glucose substituted + 0.00378 minor teichoic acid (acetylgalactosamine glucose phosphate, n=30) + 4.4e-07 lipoteichoic acid (n=24), linked, glucose substituted + 3.9e-07 lipoteichoic acid (n=24), linked, N-acetyl-D-glucosamine + 1.2e-06 lipoteichoic acid (n=24), linked, D-alanine substituted + 9.4e-07 lipoteichoic acid (n=24), linked, unsubstituted + 0.00022 1,2-Diacyl-sn-glycerol + 0.00061 Phosphatidylglycerol + 1e-05 Cardiolipin + 2e-05 Phosphatidylserine + 0.00023 Phosphatidylethanolamine + 0.00036 10-Formyltetrahydrofolate + 0.00336 Fe3+ + 0.00019 GDP + 0.00051 GMP + 0.01443 dATP + 0.00923 dGTP + 0.00025 CDP + 0.00923 dCTP + 0.01443 dTTP + 0.3886 Potassium + 0.0992 Magnesium + 0.0312 Calcium → 56.82 H+ + 0.28628 Diphosphate + 56.82 ADP + 56.8058 Orthophosphate  (cytoplasm)

Boundary reactions, cytoplasm, both ways: Acyl-carrier protein; 5-(2-Hydroxyethyl)-4-methylthiazole.

Genes: BMWSH_1576, BMWSH_2666, BMWSH_1472, BMWSH_1830, BMWSH_0039, BMWSH_1286, BMWSH_2169, BMWSH_0324, BMWSH_0720, BMWSH_2487, BMWSH_3114, BMWSH_0066, BMWSH_0462, BMWSH_1486, BMWSH_0539, BMWSH_1672, BMWSH_2292, BMWSH_2293, BMWSH_4369, BMWSH_0780, BMWSH_1068, BMWSH_5123, BMWSH_5165, BMWSH_5122, BMWSH_0714, BMWSH_0704, BMWSH_0889, BMWSH_0779, BMWSH_1066, BMWSH_0902, BMWSH_0904, BMWSH_1351, BMWSH_3068, BMWSH_0268, BMWSH_1341, BMWSH_3183, BMWSH_3391, BMWSH_4776, peg.1845